Regulation of Hippo pathway and implications for anticancer drug development
The regulation of Hippo pathway and implications for anticancer drug development. Hyun Woo Park, et al. Trends Pharmacol Sci. ;34(10):581-589. PMC3929107, F1

Activating components upstream of YAP/TAZ are in green, inhibitory components are in red, and putative YAP/TAZ inhibitors are in gray box. (a,c,d) Antagonists of Gα12/13-coupled GPCRs, LPA/S1P receptors, and downstream effectors Rho/ROCK activate Hippo pathway and inhibit YAP/YAZ activity. (e–g) Agonists of Gαs-coupled GPCR and increase in cAMP-PKA signaling activate Hippo pathway and inhibit YAP/TAZ activity. (b,h,i) Modulating physical interaction between YAP/TAZ and its binding partners abrogate YAP/TAZ nuclear translocation and target gene expression.

Automatic matches of the figure's words to Homo sapiens gene names (unchecked): SPHK1, LPA, RHO, LATS1, LATS2
Automatic matches of the figure's words to Mus musculus gene names (unchecked): Sphk1, ac, gs, Gs, Rho, Lats1, Lats2
